Pathway figure: Insulin receptor (IR) and insulin‐like growth factor 1 receptor (IGF1R) signalling pathway
Paper: Deciphering Brain Insulin Receptor and Insulin‐Like Growth Factor 1 Receptor Signalling. A. Kleinridders. J Neuroendocrinol. 2016 Nov;28(11):10.1111/jne.12433. PMC5129466, F1
Possible Homo sapiens genes, matched automatically to the figure's text: IGF1, PDK1, GRB2, GSK3B
Possible Mus musculus genes, matched automatically to the figure's text: Igf1, ras, Pdk1, Grb2, Gsk3b

Caption: Insulin receptor (IR) and insulin‐like growth factor 1 receptor (IGF1R) signalling pathway. Insulin and IGF1 bind to their receptors, inducing a conformational change and autophosphorylation of the IR and IGF1R beta subunit. Subsequently, insulin receptor substrate (IRS) proteins or Shc are recruited and phosphorylated. Shc activates the mitogen‐activated protein kinase‐extracellular signal regulated kinase (MAPK‐ERK) pathway and IRS proteins predominantly induce activation of the phosphoinositide 3‐kinase (PI3K)‐AKT pathway. Here, activation of PI3K causes phosphatidylinositol 4,5‐bisphosphate (PIP 2) to phosphatidylinositol (3,4,5)‐triphosphate (PIP3) conversion and activation and phosphorylation of AKT by phosphoinositide‐dependent protein kinase 1. AKT‐dependent regulation of forkhead box O (FoxO), mammalian target of rapamycin complex 1 (mTORC1) and glycogen synthase kinase 3β (GSK3β) signalling regulates axon growth, gene transcription, protein synthesis and neuronal plasticity. MEK, MAPK/ERK kinase; PDK1, phosphoinositide‐dependent protein kinase 1; SOS, son‐of‐sevenless. [Adapted from Servier Medical Art by Servier, licensed under a Creative CommonsAttribution 3.0 Unported License].
